A compound

## Properties
- Formula: C9H4N2S3
- Exact mass: 235.9537
- Mol weight: 236.3365

## Classification
- Pesticides > Obsolete pesticides > Fungicides > Others

The compound described above: Thioquinox
KEGG compound C18946

## Cross-references
- CAS: 93-75-4
- PubChem: 124489618
- ChEBI: 38822
